Equation: [DsbA protein]-disulfide + [protein]-dithiol = [DsbA protein]-dithiol + [protein]-disulfide
Left side:
- [DsbA protein]-disulfide: GENERIC:15885; reactive part L-cystine residue (CHEBI:50058)
- [protein]-dithiol: GENERIC:10594; reactive part L-cysteine residue (CHEBI:29950, position C1); reactive part L-cysteine residue (CHEBI:29950, position C2)
Right side:
- [DsbA protein]-dithiol: GENERIC:15884; reactive part L-cysteine residue (CHEBI:29950, position C1); reactive part L-cysteine residue (CHEBI:29950, position C2)
- [protein]-disulfide: GENERIC:10593; reactive part L-cystine residue (CHEBI:50058)
Reaction SMILES (left to right): *N[C@@H](CSSC[C@H](N*)C(*)=O)C(*)=O.*N[C@@H](CS)C(*)=O.*N[C@@H](CS)C(*)=O>>*N[C@@H](CS)C(*)=O.*N[C@@H](CS)C(*)=O.*N[C@@H](CSSC[C@H](N*)C(*)=O)C(*)=O
Status: approved, chemically balanced.

Enzymes curated in Swiss-Prot (1 proteins, 1 organisms):
- Mycobacterium tuberculosis (strain ATCC 25618 / H37Rv): dsbA (O33272; physiological direction left-to-right; curator inference; PMID:23828196, PMID:24100317, PMID:29784887)

Literature: PMID:14739460, PMID:9553083, PMID:8494885, PMID:9655827, PMID:1429594, PMID:1934062

Enzyme classification: EC 1.8.4.15, protein dithiol oxidoreductase (disulfide-forming)
Cross-references: EcoCyc RXN0-7310; MetaCyc RXN0-7310
Rhea entry RHEA:18805.
